Candidate Homo sapiens genes, from OCR of the figure and alias matching: LPO, CYP4A11, IL1B

Caption: A potential pathway of NAFLD development. FFA, free fatty acids; CYP4A11, cytochrome P450 4A11; ROS, reactive oxygen species; LOPs, lipid peroxidation products; MDA, malondialdehyde; SOD, superoxide dismutase; IL, interleukin; TNF-α, tumor necrosis factor α; NAFLD, nonalcoholic fatty liver disease.
Paper: CYP4A11 is involved in the development of nonalcoholic fatty liver disease via ROS-induced lipid peroxidation and inflammation. Huifang Gao, et al. Int J Mol Med. 2020 Apr;45(4):1121-1129. PMC7053872, F5
Pathway figure: Potential pathway of NAFLD development
